Operon: ygzD to ygaO operon
Species: Bacillus subtilis 168
Database: SubtiWiki

Genes in order:
1. ygzD (BSU_08899): putative HTH-type transcriptional regulator
2. ygaO (BSU_08890): unknown lipoprotein

Repressed by: ygzd
